Text mining of the figure suggests these Homo sapiens genes: NBL1, TNFSF14, PFDN4

Caption: MapMan analysis of late pollen-preferred genes. a Metabolic overview and (b) regulation overview were analyzed with 627 genes. Cell wall organization and modification, lipid metabolism, and carbohydrate metabolism were dominant MapMan terms in metabolic overview. Red boxes in these overviews indicate late pollen-preferential. Genes associated with transcription factors, protein modification, and protein degradation were identified from regulation overview. In addition, diverse hormone responses, signaling pathway components, and redox responses for late pollen development were visualized. Detailed information about overviews is shown in Table S5.
Paper: Genome-wide analyses of late pollen-preferred genes conserved in various rice cultivars and functional identification of a gene involved in the key processes of late pollen development. Sunok Moon, et al. Rice (N Y). 2018;11:28. PMC5913055, F4
Pathway figure: MapMan analysis of late pollen-preferred genes
